Reaction: H2O + 2-Aminobenzoyl-KLRFSKQ-N-(2,4-dinitrophenyl)ethylenediamine <-> 2-Aminobenzoyl-KLR + FSKQ-N-(2,4-dinitrophenyl)ethylenediamine (SABIO-RK)

Homo sapiens: Serine endopeptidases (EC 3.4.21), KLK6 (Q92876). Source: Substrate specificity of human kallikrein 6: salt and glycosaminoglycan activation effects (PMID 16321973).
  - 2-Aminobenzoyl-KLRFSKQ-N-(2,4-dinitrophenyl)ethylenediamine + H2O => 2-Aminobenzoyl-KLR + FSKQ-N-(2,4-dinitrophenyl)ethylenediamine; recombinant; pH 7.5, 37 °C; kcat 12 s^-1, concentration(unknown compound) 7.5e-09 to 1.5e-08 M, kcat/Km(2-Aminobenzoyl-KLRFSKQ-N-(2,4-dinitrophenyl)ethylenediamine) 1.2e+07 M^-1 s^-1, concentration(2-Aminobenzoyl-KLRFSKQ-N-(2,4-dinitrophenyl)ethylenediamine) 1e-07 to 1e-05 M, Km(2-Aminobenzoyl-KLRFSKQ-N-(2,4-dinitrophenyl)ethylenediamine) 1e-06 M
  - 2-Aminobenzoyl-KLRFSKQ-N-(2,4-dinitrophenyl)ethylenediamine + H2O => 2-Aminobenzoyl-KLR + FSKQ-N-(2,4-dinitrophenyl)ethylenediamine; recombinant; pH 9, 37 °C; kcat 0.6 s^-1, Km(2-Aminobenzoyl-KLRFSKQ-N-(2,4-dinitrophenyl)ethylenediamine) 1.6e-06 M, concentration(unknown compound) 7.5e-09 to 1.5e-08 M, kcat/Km(2-Aminobenzoyl-KLRFSKQ-N-(2,4-dinitrophenyl)ethylenediamine) 3.75e+05 M^-1 s^-1, concentration(2-Aminobenzoyl-KLRFSKQ-N-(2,4-dinitrophenyl)ethylenediamine) 1e-07 to 1e-05 M
Trypanosoma cruzi: cruzipain (EC 3.4.22.51).
  - 2-Aminobenzoyl-KLRFSKQ-N-(2,4-dinitrophenyl)ethylenediamine + H2O => FSKQ-N-(2,4-dinitrophenyl)ethylenediamine + 2-Aminobenzoyl-KLR; rate law Michaelis-Menten; recombinant; pH 6.5, 30 °C; Km(2-Aminobenzoyl-KLRFSKQ-N-(2,4-dinitrophenyl)ethylenediamine) 2.2e-06 M, kcat/Km(2-Aminobenzoyl-KLRFSKQ-N-(2,4-dinitrophenyl)ethylenediamine) 3.09e+06 M^-1 s^-1, kcat 6.9 s^-1
  - 2-Aminobenzoyl-KLRFSKQ-N-(2,4-dinitrophenyl)ethylenediamine + H2O => FSKQ-N-(2,4-dinitrophenyl)ethylenediamine + 2-Aminobenzoyl-KLR; rate law Michaelis-Menten; recombinant; pH 6.5, 30 °C; Km(2-Aminobenzoyl-KLRFSKQ-N-(2,4-dinitrophenyl)ethylenediamine) 7.3e-06 M, kcat 4.3 s^-1, kcat/Km(2-Aminobenzoyl-KLRFSKQ-N-(2,4-dinitrophenyl)ethylenediamine) 5.89e+05 M^-1 s^-1